Organism: Ligilactobacillus salivarius (strain UCC118) (Lactobacillus salivarius)

Sub-pathway: AMP from adenine
Step 1 of 1: Adenine phosphoribosyltransferase, gene apt (LSL_1090), UniProt Q1WT53, EC 2.4.2.7
  AMP + diphosphate = 5-phospho-alpha-D-ribose 1-diphosphate + adenine [RHEA:16609]
  Location: Cytoplasm
  Function: Catalyzes a salvage reaction resulting in the formation of AMP, that is energically less costly than de novo synthesis.
  Evidence for the pathway: by sequence model

Pathway: AMP biosynthesis via salvage pathway (purine metabolism) in Ligilactobacillus salivarius (strain UCC118) (Lactobacillus salivarius).
